atg7 (ZFIN:ZDB-GENE-030131-1633)
GO-CAM causal activity model. Organism: Danio rerio.

Annotated activities:
- atg7 acts causally upstream of or within heart development [mutant phenotype: PMID 24441423]
- atg7 acts causally upstream of or within autophagy [mutant phenotype: PMID 24441423]
- atg7 acts causally upstream of or within autophagosome assembly [mutant phenotype: PMID 24441423]
- atg7 acts causally upstream of or within mitophagy [mutant phenotype: PMID 26929344]